EC 2.3.1.163: 10-hydroxytaxane O-acetyltransferase

Other names: acetyl coenzyme A:10-hydroxytaxane O-acetyltransferase
Class: Transferases (EC 2.-.-.-) > Acyltransferases (EC 2.3.-.-) > Transferring groups other than amino-acyl groups (EC 2.3.1.-)
Reaction catalysed:
- 10-deacetyltaxuyunnanin C + acetyl-CoA = taxuyunnanin C + CoA
Rhea reactions: 10-deacetyltaxuyunnanin C + acetyl-CoA = taxuyunnanin C + CoA (RHEA:18837)
Comments:
- Acts on a number of related taxane diterpenoids with a free 10-beta-hydroxy group.
- May be identical to EC 2.3.1.167.
